SEC11B (Homo sapiens): relations recorded in Comparative Toxicogenomics Database
This database curates links between chemicals and genes. Its gene-to-gene pairs are inferred by rule, often only because both genes are linked to the same chemical, so the cited papers may not show a direct effect.

SEC11B has its expression controlled by INS [PMID 28628672].
SEC11B is affected by 3-isobutyl-1-methyl-7H-xanthine [PMID 28628672]; bisphenol A [PMID 28628672]; dexamethasone [PMID 28628672]; indometacin [PMID 28628672].